A compound

Properties
- Formula: C49H74O4
- Exact mass: 726.5587
- Mol weight: 727.1095

Classification
- Lipids > PR  Prenol lipids > PR02 Quinones and hydroquinones > PR0201 Ubiquinones

Name of this compound: Ubiquinone-8
KEGG compound C17569
Also called: Coenzyme Q8

Cross-references
- CAS: 2394-68-5
- PubChem: 96023914
- ChEBI: 61683
- LIPIDMAPS: LMPR02010005
- PDB-CCD: UQ8[PDBj]
- NIKKAJI: J34.208D
